Organism: Methanococcus vannielii (strain ATCC 35089 / DSM 1224 / JCM 13029 / OCM 148 / SB)

Sub-pathway: L-ornithine and N-acetyl-L-glutamate from L-glutamate and N(2)-acetyl-L-ornithine (cyclic)
Step 1 of 1: Glutamate N-acetyltransferase, gene argJ (Mevan_0023), UniProt A6UN66, EC 2.3.1.35
  N(2)-acetyl-L-ornithine + L-glutamate = N-acetyl-L-glutamate + L-ornithine [RHEA:15349]
  Location: Cytoplasm
  Function: Catalyzes the transfer of the acetyl group from N(2)-acetylornithine to glutamate, forming N-acetylglutamate and L-ornithine.
  Evidence for the pathway: by sequence model

Sub-pathway: N(2)-acetyl-L-ornithine from L-glutamate
Step 2 of 4: Acetylglutamate kinase, gene argB (Mevan_1078), UniProt A6UR56, EC 2.7.2.8
  N-acetyl-L-glutamate + ATP = N-acetyl-L-glutamyl 5-phosphate + ADP [RHEA:14629]
  Location: Cytoplasm
  Function: Catalyzes the ATP-dependent phosphorylation of N-acetyl-L-glutamate.
  Evidence for the pathway: by sequence model
Step 3 of 4: N-acetyl-gamma-glutamyl-phosphate reductase, gene argC (Mevan_1121), UniProt A6UR99, EC 1.2.1.38
  N-acetyl-L-glutamate 5-semialdehyde + phosphate + NADP(+) = N-acetyl-L-glutamyl 5-phosphate + NADPH + H(+) [RHEA:21588]
  Location: Cytoplasm
  Evidence for the pathway: by sequence model

Sub-pathway: carbamoyl phosphate from bicarbonate
Step 1 of 1: Carbamoyl phosphate synthase small chain, gene carA (Mevan_0901), UniProt A6UQN4, EC 6.3.5.5
  hydrogencarbonate + L-glutamine + 2 ATP + H2O = carbamoyl phosphate + L-glutamate + 2 ADP + phosphate + 2 H(+) [RHEA:18633]
  L-glutamine + H2O = L-glutamate + NH4(+) [RHEA:15889]
  Function: Small subunit of the glutamine-dependent carbamoyl phosphate synthetase (CPSase). CPSase catalyzes the formation of carbamoyl phosphate from the ammonia moiety of glutamine, carbonate, and phosphate donated by ATP, constituting the first step of 2 biosynthetic pathways, one leading to arginine and/or urea and the other to pyrimidine nucleotides. The small subunit (glutamine amidotransferase) binds and cleaves glutamine to supply the large subunit with the substrate ammonia.
  Evidence for the pathway: by sequence model

Sub-pathway: L-arginine from L-ornithine and carbamoyl phosphate
Step 1 of 3: Ornithine carbamoyltransferase, gene argF (Mevan_0182), UniProt A6UNM1, EC 2.1.3.3
  carbamoyl phosphate + L-ornithine = L-citrulline + phosphate + H(+) [RHEA:19513]
  Location: Cytoplasm
  Function: Reversibly catalyzes the transfer of the carbamoyl group from carbamoyl phosphate (CP) to the N(epsilon) atom of ornithine (ORN) to produce L-citrulline.
  Evidence for the pathway: by sequence model
Step 3 of 3: Argininosuccinate lyase, gene argH (Mevan_1208), UniProt A6URI4, EC 4.3.2.1
  2-(N(omega)-L-arginino)succinate = fumarate + L-arginine [RHEA:24020]
  Location: Cytoplasm
  Evidence for the pathway: by sequence model

Pathway: L-arginine biosynthesis (amino-acid biosynthesis) in Methanococcus vannielii (strain ATCC 35089 / DSM 1224 / JCM 13029 / OCM 148 / SB).
